Pathway figure: Sln1 branch of the HOG pathway
Paper: Cell Wall Integrity Signaling in Saccharomyces cerevisiae. David E. Levin. Microbiol Mol Biol Rev. 2005 Jun;69(2):262-291. PMC1197416, F3

Caption: Sln1 branch of the HOG pathway. The Sln1 sensor kinase is autophosphorylated under conditions of low extracellular osmolarity. Sln1 phosphorylates the histidine phosphotransfer protein Ypd1, which phosphorylates both the Skn7 and Ssk1 response regulators. Phospho-Skn7 is the active form of this transcription factor, which binds to the SSRE of OCH1 and probably other cell wall-related genes. Phospho-Ssk1 is the inactive form of this response regulator. Sln1 is inactivated in response to high extracellular osmolarity. This allows the dephosphorylated forms of Ypd1, Ssk1, and Skn7 to accumulate. Dephospho-Skn7 is inactive, whereas dephospho-Ssk1 activates the Hog1 MAP kinase cascade, which stimulates several transcription factors to drive expression of genes to mount the HOG (High Osmoslarity Glycerol) response.
